MNXR180950: O-Acetylhomoserine succinate-lyase (adding cysteine), cytosol

Reaction: O-acetyl-L-homoserine + L-selenocysteine = acetate + Selenocystathionine
Not balanced or not checked.

The same reaction in each source database:
- ModelSEED rxn35477 (O-Acetylhomoserine succinate-lyase (adding cysteine), cytosol; O-Acetylhomoserine succinate-lyase (adding cysteine); R_ACHMSSELCYSL): O-Acetyl-L-homoserine + Selenocysteine = Acetate + Selenocystathionine
- ModelSEED rxn35478 (O-Acetylhomoserine succinate-lyase (adding cysteine), chloroplast; O-Acetylhomoserine succinate-lyase (adding cysteine); R_ACHMSSELCYSLh): O-Acetyl-L-homoserine + Selenocysteine = Acetate + Selenocystathionine
